Alprenolol
Mustela, Comparative Toxicogenomics Database, MeSH D000526

Interactions in context:
- Alprenolol inhibits the reaction [cyanopindolol binds to ADRB1 protein] (PMID 11815381)
